Threonine and methionine biosynthesis
Saccharomyces cerevisiae pathway, WikiPathways WP423
Classified as: classic metabolic pathway; threonine biosynthetic pathway; methionine biosynthetic pathway

The biosynthesis of threonine and methionine in S. cerevisiae begins in a common three-step pathway that converts aspartate to homoserine. HOM3 and HOM2, which encode the enzymes responsible for the first and second steps of this pathway respectively, are regulated by Gcn4p under the general control of amino acid biosynthesis. Additionally, threonine represses HOM3 and competitively inhibits homoserine dehydrogenase (encoded by HOM6), lending that the flow of carbon into the common pathway is primarily regulated by threonine. The Hom3p, Hom2p, and Hom6p-catalyzed reactions yield homoserine, at which point the threonine and methionine pathways diverge. Phosphorylation of homoserine by homoserine kinase (encoded by THR1) directs homoserine towards the biosynthesis of threonine, whereas acetylation by homoserine O-transacetylase (encoded by MET2) commits homoserine to the biosynthesis of sulfur amino acids.

Source: https://pathway.yeastgenome.org/

How the pathway is wired (the order is not curated; it follows the arrows of the diagram):
1. Oxaloacetate + L-glutamate is converted to L-aspartate + 2-oxoglutarate (catalysed by (AAT1, AAT2))
2. L-aspartate + ATP is converted to L-aspartyl-4-phosphate + ADP (catalysed by HOM3)
3. L-aspartyl-4-phosphate + (NADPH, H⁺) leads to L-aspartate 4-semialdehyde + (NADP, phosphate) (catalysed by HOM2)
4. L-aspartate 4-semialdehyde + (NADPH, H⁺) is converted to homoserine + NADP (catalysed by HOM6)
5. homoserine + ATP is converted to O-phospho-L-homoserine + (ADP, H⁺)
6. homoserine + acetyl-CoA is converted to O-acetyl-L-homoserine + Coenzyme A (catalysed by MET2)
7. O-phospho-L-homoserine + H₂O is converted to L-threonine + phosphate (catalysed by THR4)
8. O-acetyl-L-homoserine + H₂S is converted to homocysteine + acetate (catalysed by MET17)
9. homocysteine + 5-methyltetrahydropteroyl tri-L-glutamate is converted to L-methionine + tetrahydropteroyl tri-L-glutamate (catalysed by MET6)

Members (10): HOM2, MET17, HOM3, MET2, HOM6, MET6, THR4, THR1, AAT1, AAT2

Compounds: NADPH (CAS 53-57-6), phosphate (CAS 14265-44-2), NADP (ChEBI 58349), acetyl-CoA (CAS 72-89-9), acetate (CAS 64-19-7), Oxaloacetate (ChEBI 16452), Coenzyme A (CAS 64885-97-8), homocysteine (CAS 6027-13-0), L-aspartate (ChEBI 29991), ATP (CAS 1927-31-7), H₂O (ChEBI 15377), homoserine (CAS 672-15-1), ADP (CAS 58-64-0), L-methionine (CAS 63-68-3), L-threonine (CAS 72-19-5), L-glutamate (ChEBI 29985), H⁺ (ChEBI 15378), L-aspartate 4-semialdehyde (ChEBI 537519), L-aspartyl-4-phosphate (ChEBI 57535), 2-oxoglutarate (ChEBI 16810), O-phospho-L-homoserine (ChEBI 57590), 5-methyltetrahydropteroyl tri-L-glutamate (ChEBI 58207), tetrahydropteroyl tri-L-glutamate (ChEBI 58140), H₂S (ChEBI 16136), O-acetyl-L-homoserine (ChEBI 57716)

Notes on components:
- MET6: N5-methyltetrahydrofolate homocystein methyltransferase
References:
- superpathway of threonine and methionine biosynthesis YeastPathways. URL https://pathway.yeastgenome.org/YEAST/NEW-IMAGE?type=NIL&object=P4-PWY-1
- Cherest H et al. (1969) Genetic and regulatory aspects of methionine biosynthesis in Saccharomyces cerevisiae. J Bacteriol. PMID 5764336
- Ljungdahl PO et al. (2012) Regulation of amino acid, nucleotide, and phosphate metabolism in Saccharomyces cerevisiae. Genetics. PMID 22419079
- Thomas D et al. (1997) Metabolism of sulfur amino acids in Saccharomyces cerevisiae. Microbiol Mol Biol Rev. PMID 9409150